L-arginine degradation via ADI pathway in Limosilactobacillus fermentum (strain NBRC 3956 / LMG 18251) (Lactobacillus fermentum)

Class: Amino-acid degradation

Sub-pathway: carbamoyl phosphate from L-arginine
Step 1 of 2: Arginine deiminase, gene arcA (LAF_0300), UniProt B2GAF4, EC 3.5.3.6
  L-arginine + H2O = L-citrulline + NH4(+) [RHEA:19597]
  Location: Cytoplasm
  Evidence for the pathway: by sequence model
